MNXR171995: reaction in the MetaNetX namespace

Reaction: angiotensin-(1-5) + L-histidyl-L-proline = angiotensin-(1-7) + H2O
Mass and charge balanced.
Compounds:
- angiotensin-(1-5) (MNXM1105079; chebi:147375), C30H48N8O9, charge 0, SMILES CC[C@H](C)[C@H](NC(=O)[C@H](CC1=CC=C(O)C=C1)NC(=O)[C@@H](NC(=O)[C@H](CCCNC(N)=[NH2+])NC(=O)[C@@H]([NH3+])CC(=O)[O-])C(C)C)C(=O)[O-]
- L-histidyl-L-proline (MNXM1363646; chebi:147379), C11H16N4O3, charge 0, SMILES [NH3+][C@@H](CC1=CNC=N1)C(=O)N1CCC[C@H]1C(=O)[O-]
- angiotensin-(1-7) (MNXM5180; chebi:58922), C41H62N12O11, charge 0, SMILES CC[C@H](C)[C@H](NC(=O)[C@H](CC1=CC=C(O)C=C1)NC(=O)[C@@H](NC(=O)[C@H](CCCNC(N)=[NH2+])NC(=O)[C@@H]([NH3+])CC(=O)[O-])C(C)C)C(=O)N[C@@H](CC1=CN=CN1)C(=O)N1CCC[C@H]1C(=O)[O-]
- H2O (WATER; mnx:WATER), H2O, charge 0, SMILES [H]O[H]

The same reaction in each source database:
- Rhea 63552: angiotensin-(1-7) + H2O = angiotensin-(1-5) + L-histidyl-L-proline
